Pathway figure: Allorecognition pathways in transplantation
Paper: Manipulation of Regulatory Dendritic Cells for Induction Transplantation Tolerance. Weitao Que, et al. Front Immunol. 2020;11:582658. PMC7591396, F2
Candidate Homo sapiens genes, from OCR of the figure and alias matching: DCLK1, ADGRL1, CLU, AKR1C4, GZMB, POLR3K, TCL1A

Caption: Allorecognition pathways in transplantation. DCs instigate allograft immunity by presenting donor antigens to alloreactive T cells via direct, indirect, and semidirect recognition pathways. In the direct pathway, donor-derived DCs directly present intact donor (allogeneic) MHC molecules to alloreactive T cells. In the indirect pathway, host-derived DCs present donor-derived antigens, captured from damaged graft tissue or dying, donor-derived DCs, to alloreactive T cells. In the semidirect pathway, intact donor MHC molecules transferred to host DCs by cell-cell contact or extracellular vesicles are recognized. DC, dendritic cell; MHC, major histocompatibility complex; TCR, T-cell receptor.
